putrescine(out) = putrescine(in)
Rhea reaction RHEA:72135

Left side:
- putrescine [1,4-butanediammonium] (outside): CHEBI:326268; formula C4H14N2, charge 2; SMILES [NH3+]CCCC[NH3+]
Right side:
- putrescine [1,4-butanediammonium] (inside): CHEBI:326268; formula C4H14N2, charge 2; SMILES [NH3+]CCCC[NH3+]
Reaction SMILES (left to right): [NH3+]CCCC[NH3+]>>[NH3+]CCCC[NH3+]
Status: approved, transport across a membrane, chemically balanced.

Enzymes curated in Swiss-Prot (14 proteins, 7 organisms):
- Homo sapiens (Human): SLC22A2, Solute carrier family 22 member 2 (O15244; experimental; PMID:21128598); SLC22A1, Solute carrier family 22 member 1 (O15245; experimental; PMID:21128598); SLC45A4, Polyamine-transporter SLC45A4 (Q5BKX6; experimental; PMID:40836097)
- Bos taurus (Bovine): SLC22A1, Solute carrier family 22 member 1 (A7MBE0; by similarity)
- Mus musculus (Mouse): Slc22a1, Solute carrier family 22 member 1 (O08966; by similarity); Slc22a2, Solute carrier family 22 member 2 (O70577; by similarity); Slc45a4, Polyamine-transporter SLC45A4 (Q0P5V9; by similarity)
- Oryctolagus cuniculus (Rabbit): SLC22A1, Solute carrier family 22 member 1 (O77504; by similarity); SLC22A2, Solute carrier family 22 member 2 (Q8MJI6; by similarity)
- Pongo abelii (Sumatran orangutan) (Pongo pygmaeus abelii): SLC22A2, Solute carrier family 22 member 2 (Q5R5H7; by similarity)
- Rattus norvegicus (Rat): Slc22a1, Solute carrier family 22 member 1 (Q63089; by similarity); Slc22a2, Solute carrier family 22 member 2 (Q9R0W2; by similarity)
- Sus scrofa (Pig): SLC22A2, Solute carrier family 22 member 2 (O02713; by similarity); SLC22A1, Solute carrier family 22 member 1 (Q863T6; by similarity)

Literature: PMID:21128598
